MNXR126920: S-adenosyl-L-methionine:2-oxo-3-phenylpropanoate C3-methyltransferase

Reaction: S-adenosyl-L-homocysteine + (3S)-2-oxo-3-phenylbutanoate + H(+) = S-adenosyl-L-methionine + 3-phenylpyruvate
Mass and charge balanced.
Compounds:
- S-adenosyl-L-homocysteine (MNXM1102167; chebi:57856), C14H20N6O5S, charge 0, SMILES NC1=NC=NC2=C1N=CN2[C@@H]1O[C@H](CSCC[C@H]([NH3+])C(=O)[O-])[C@@H](O)[C@H]1O
- (3S)-2-oxo-3-phenylbutanoate (MNXM145715; chebi:74119), C10H9O3, charge -1, SMILES C[C@H](C(=O)C(=O)[O-])C1=CC=CC=C1
- H(+) (MNXM1; mnx:PROTON), H, charge 1, SMILES [H+]
- S-adenosyl-L-methionine (MNXM1363767; chebi:59789), C15H23N6O5S, charge 1, SMILES C[S+](CC[C@H]([NH3+])C(=O)[O-])C[C@H]1O[C@@H](N2C=NC3=C2N=CN=C3N)[C@H](O)[C@@H]1O
- 3-phenylpyruvate (MNXM730221; chebi:18005), C9H7O3, charge -1, SMILES O=C([O-])C(=O)CC1=CC=CC=C1
EC numbers: 2.1.1.281 (phenylpyruvate C(3)-methyltransferase)

The same reaction in each source database:
- KEGG R10431 (S-adenosyl-L-methionine:2-oxo-3-phenylpropanoate C3-methyltransferase): S-Adenosyl-L-methionine + Phenylpyruvate <=> S-Adenosyl-L-homocysteine + (3S)-2-Oxo-3-phenylbutanoate
- MetaCyc RXN-14468: S-adenosyl-L-methionine + 3-phenyl-2-oxopropanoate => (3S)-beta-methyl-phenylpyruvate + S-adenosyl-L-homocysteine + H+
- Rhea 36623: 3-phenylpyruvate + S-adenosyl-L-methionine = (3S)-2-oxo-3-phenylbutanoate + S-adenosyl-L-homocysteine + H(+)
- ModelSEED rxn40229 (S-adenosyl-L-methionine:2-oxo-3-phenylpropanoate C3-methyltransferase): S-Adenosyl-L-methionine + Phenylpyruvate = S-Adenosyl-homocysteine + H+ + (3S)-2-Oxo-3-phenylbutanoate
